Arginine and proline metabolism in Pseudomonas aeruginosa UCBPP-PA14
Subsystem of Pseudomonas aeruginosa UCBPP-PA14 (BioModels MODEL2106110001), a genome-scale metabolic model of Pseudomonas aeruginosa UCBPP-PA14. It holds 29 reactions and 27 genes.

1. Pyrroline-5-carboxylate reductase, EC 1.5.1.2
   NADP + L-Proline <=> NADPH + 2 H+ + 1-Pyrroline-5-carboxylate  (cytosol)
   Genes: proC
   Note: *PY 06/11/14 Changed products from 1 H+ to 2 H+ to fix mass imbalance.

2. Proline dehydrogenase, EC 1.2.1.88
   H2O + FAD + L-Proline <=> L-Glutamate5-semialdehyde + FADH2  (cytosol)
   Genes: putA
   Note: *ASB 03/25/14 - KEGG uses NAD instead of FAD

3. PUTA3, EC 1.2.1.88, 1.5.1.12
   H2O + NAD + L-Glutamate5-semialdehyde => NADH + L-Glutamate + 2 H+  (cytosol)
   Genes: putA

4. Putrescine Transaminase, EC 2.6.1.29, 2.6.1.82
   2-Oxoglutarate + Putrescine <=> L-Glutamate + 4-Aminobutanal  (cytosol)
   Genes: spuC

5. Acetylornithine transaminase, EC 2.6.1.11
   2-Oxoglutarate + N-Acetylornithine <=> L-Glutamate + 2-Acetamido-5-oxopentanoate  (cytosol)
   Genes: aruC

6. ornithine transaminase, EC 2.6.1.13
   2-Oxoglutarate + Ornithine <=> L-Glutamate + L-Glutamate5-semialdehyde  (cytosol)
   Genes: aruC

7. Succinylglutamate desuccinylase, EC 3.5.1.96
   H2O + N-Succinyl-L-glutamate <=> L-Glutamate + Succinate  (cytosol)
   Genes: aruE

8. ornithine transacetylase, EC 2.3.1.35
   L-Glutamate + N-Acetylornithine <=> Ornithine + N-Acetyl-L-glutamate  (cytosol)
   Genes: argJ

9. ornithine carbamoyltransferase, EC 2.1.3.3
   Ornithine + Carbamoylphosphate => Phosphate + 2 H+ + Citrulline  (cytosol)
   Genes: argF or arcB

10. argininosuccinate synthase, EC 6.3.4.5
   ATP + L-Aspartate + Citrulline <=> PPi + AMP + L-Argininosuccinate + H+  (cytosol)
   Genes: argG

11. argininosuccinate lyase, EC 4.3.2.1
   L-Argininosuccinate <=> L-Arginine + Fumarate  (cytosol)
   Genes: argH

12. arginase, EC 3.5.3.1
   H2O + L-Arginine => Ornithine + Urea  (cytosol)
   Genes: gbuA or speB1 or hutG

13. arginine deiminase, EC 3.5.3.6
   H2O + L-Arginine => NH3 + Citrulline  (cytosol)
   Genes: arcA

14. Arginine succinyltransferase, EC 2.3.1.109
   L-Arginine + Succinyl-CoA => CoA + H+ + N2-Succinyl-L-arginine  (cytosol)
   Genes: aruG and aruF
   Note: *JAB 01/16/15 - virulence related aru operon in PA14

15. succinylarginine dihydrolase, EC 3.5.3.-
   2 H2O + 2 H+ + N2-Succinyl-L-arginine => CO2 + 2 NH3 + N2-Succinyl-L-ornithine  (cytosol)
   Genes: aruB
   Note: *JAB 01/16/15 - virulence related aru operon in PA14

16. Succinylornithine transaminase, EC 2.6.1.-, 2.6.1.81
   2-Oxoglutarate + N2-Succinyl-L-ornithine <=> L-Glutamate + N-Succinyl-L-glutamate 5-semialdehyde  (cytosol)
   Genes: aruC
   Note: *JAB 01/16/15 - virulence related aru operon in PA14

17. L-Glutamate:NAD+ oxidoreductase (deaminating), EC 1.4.1.2
   H2O + NAD + L-Glutamate <=> NADH + NH3 + 2-Oxoglutarate + H+  (cytosol)
   Genes: gdhB

18. Succinylglutamic semialdehyde dehydrogenase, EC 1.2.1.-, 1.2.1.71
   H2O + NAD + N-Succinyl-L-glutamate 5-semialdehyde => NADH + 2 H+ + N-Succinyl-L-glutamate  (cytosol)
   Genes: aruG
   Note: *JAB 01/16/15 - virulence related aru operon in PA14

19. Acetylglutamate kinase, EC 2.7.2.8
   ATP + H+ + N-Acetyl-L-glutamate <=> ADP + n-acetylglutamyl-phosphate  (cytosol)
   Genes: argB

20. N-acetylornithine deacetylase
   H2O + 2-Acetamido-5-oxopentanoate <=> Acetate + L-Glutamate5-semialdehyde  (cytosol)
   Genes: argE
   Note: *ASB 03/25/14 - tentative subsystem assignment

21. Aminobutyraldehyde dehydrogenase, EC 1.2.1.19, 1.2.1.3
   H2O + NAD + 4-Aminobutanal => NADH + 2 H+ + GABA  (cytosol)
   Genes: aldH or aldH
   Note: *JAB 06/25/14 - cofactor usage matches MetaCyc

22. 1-pyrroline dehydrogenase, EC 1.2.1.19
   2 H2O + NAD + 1-Pyrroline <=> NADH + 2 H+ + GABA  (cytosol)
   Genes: betB
   Note: *ASB 03/28/14 - tentative subsystem assignment

23. Spermidine dehydrogenase, EC 1.5.99.6
   H2O + FAD + Spermidine <=> 4-Aminobutanal + 1,3-Propanediamine + FADH2  (cytosol)
   Genes: PA14_16360
   Note: *ASB 03/24/14 - tentative subsystem assignment

24. 4-aminobutanoate cyclization reaction, EC 2.6.1.82
   4-Aminobutanal <=> H2O + 1-Pyrroline  (cytosol)
   Note: *PY 06/11/2014 Added H+ to products to fix mass imbalance.

25. Agmatinase, EC 3.5.3.11
   H2O + Agmatine => Urea + Putrescine  (cytosol)
   Genes: speB1 or gbuA

26. agmatine deiminase, EC 3.5.3.12
   H2O + Agmatine => NH3 + N-Carbamoylputrescine  (cytosol)
   Genes: aguA

27. N-Carbamoylputrescine amidohydrolase, EC 3.5.1.53
   H2O + 2 H+ + N-Carbamoylputrescine => CO2 + NH3 + Putrescine  (cytosol)
   Genes: aguB or PA14_48470
   Note: *JAB 12/3/2014 - added PA14 gene dupe

28. GUDBUTNAH, EC 3.5.3.7
   H2O + 4-Guanidinobutanoate => Urea + GABA  (cytosol)
   Genes: gbuA

29. Carbamate kinase, EC 2.7.2.2
   ATP + CO2 + NH3 <=> ADP + H+ + Carbamoylphosphate  (cytosol)
   Genes: arcC

Genes: aldH, proC, putA, PA14_16360, betB, speB1, gbuA, hutG, argF, arcB, aguA, aguB, PA14_48470, spuC, aruC, aruE, argG, argJ, arcA, arcC, argE, argH, argB, aruG, aruF, aruB, gdhB